Pathway figure: Identification of Potential miRNA–mRNA Regulatory Network Associated with Growth and Development of Hair Follicles in Forest Musk Deer
Paper: Identification of Potential miRNA–mRNA Regulatory Network Associated with Growth and Development of Hair Follicles in Forest Musk Deer. Wen-Hua Qi, et al. Animals (Basel). 2023 Dec;13(24). PMC10740511, F4
Automatic matches of the figure's words to Homo sapiens gene names (unchecked): NOTCH1, DTX2, NUMB, CTBP1, NCOR2, NOTCH4, SNW1, MAML2, DTX3, NOTCH2, KAT2A, JAG2, RBPJL, EP300, MFNG, DVL3, KAT2B, PSEN2, DVL2, MIR422A, DTX4, MAML3, DTX3L, MIR5100, HDAC2, HES5, PSEN1, JAG1, DLL3, NUMBL, HES1, DTX1, CREBBP

Caption: DEmiRNA and target gene interaction network related to HF growth and development of FMD in the Notch signaling pathway
